EC 2.5.1.87: ditrans,polycis-polyprenyl diphosphate synthase [(2E,6E)-farnesyl diphosphate specific] (BRENDA) (part 2 of 2)
Reaction: (2E,6E)-farnesyl diphosphate + n isopentenyl diphosphate = n diphosphate + ditrans,polycis-polyprenyl diphosphate (n: 10-55)

Protein in Rattus norvegicus: studied in [Matsuoka 1991]
Substrates and products in Rattus norvegicus: (2E,6E)-farnesyl diphosphate + isopentenyl diphosphate -> diphosphate + di-trans,poly-cis-polyprenyl diphosphate (chain length of products shifts downward from C90 and C95 with increasing concentration of the detergents. Maximum activation is observed at the concentration of 2% Triton X-100, 30 mM octyl glucoside, 30 mM 3-[(3-cholamidopropyl)dimethylammonio]-1-propanesulfonate, and 10 mM deoxycholate with the product chain length being C80-C85, C65-C75, C70-C75, and C55-C65, respectively. The activity of Triton X-100 solubilized enzyme is decreased by asolectin, phosphatidylethanolamine, and phosphatidylcholine. The chain lengths of products formed in the presence of these phospholipids are C85 and C90. In the presence of both phosphatidylcholine and Mg2+ the solubilized enzyme is able to produce C90 and C95 dehydrodolichyl diphosphates like native microsomal enzyme) [Matsuoka 1991]
Metals and ions in Rattus norvegicus: Mg2+ (required. Native microsomal enzyme exists in association with lipid and Mg2+) [Matsuoka 1991]
Source tissue in Rattus norvegicus: brain [Matsuoka 1991]; liver [Matsuoka 1991]; testis [Matsuoka 1991]

Protein in Schizosaccharomyces pombe: nus1 (Q9Y7K8) (gene nus1) [Park 2014]
Localisation in Schizosaccharomyces pombe: microsome [Park 2014]
Cloning in Schizosaccharomyces pombe: gene nus1, recombinant expression in the Saccharomyces cerevisiae triple deletion strain, nus1DELTA/rer2DELTA/srt1DELTA, functional complementation by recombinant expression of active Schizosaccharomyces pombe enzyme [Park 2014]
Names used in Schizosaccharomyces pombe: cis-PTase [Park 2014]

Protein in Candida albicans ATCC MYA-2876: RER2 (Q5AJZ3) (gene rer2) [Juchimiuk 2014]
Natural substrates and products in Candida albicans ATCC MYA-2876: (2E,6E)-farnesyl diphosphate + n isopentenyl diphosphate -> n diphosphate + ditrans,polycis-polyprenyl diphosphate (cis-prenyltransferase activity of the Candida albicans Rer2 homologue; product: n =10-55) [Juchimiuk 2014]
Substrates and products in Candida albicans ATCC MYA-2876: dolichol synthesis using isopentenyl diphosphate [Juchimiuk 2014]

Protein in Solanum lycopersicum MP-1: CPT3 (K7WCI9) [Brasher 2015]
Natural substrates and products in Solanum lycopersicum MP-1: (2E,6E)-farnesyl diphosphate + n isopentenyl diphosphate -> n diphosphate + ditrans,polycis-polyprenyl diphosphate (product: n = 10-55) [Brasher 2015]

Protein in Saccharomyces cerevisiae BY4742: NUS1 (Q12063) (gene nus1) [Park 2014]

References:
[Matsuoka 1991] Matsuoka, S.; Sagami, H.; Kurisaki, A.; Ogura, K. Variable product specificity of microsomal dehydrodolichyl diphosphate synthase from rat liver (1991), J. Biol. Chem., 266, 3464-3468.
[Park 2014] Park, E.J.; Grabinska, K.A.; Guan, Z.; Stranecky, V.; Hartmannova, H.; Hodanova, K.; Baresova, V.; Sovova, J.; Jozsef, L.; Ondruskova, N.; Hansikova, H.; Honzik, T.; Zeman, J.; Hulkova, H.; Wen, R.; Kmoch, S.; Sessa, W.C. Mutation of Nogo-B receptor, a subunit of cis-prenyltransferase, causes a congenital disorder of glycosylation (2014), Cell Metab., 20, 448-457.
[Juchimiuk 2014] Juchimiuk, M.; Orlowski, J.; Gawarecka, K.; Swiezewska, E.; Ernst, J.F.; Palamarczyk, G. Candida albicans cis-prenyltransferase Rer2 is required for protein glycosylation, cell wall integrity and hypha formation (2014), Fungal Genet. Biol., 69, 1-12.
[Brasher 2015] Brasher, M.I.; Surmacz, L.; Leong, B.; Pitcher, J.; Swiezewska, E.; Pichersky, E.; Akhtar, T.A. A two-component enzyme complex is required for dolichol biosynthesis in tomato (2015), Plant J., 82, 903-914.